Pathway: UMP biosynthesis via de novo pathway
Organism: Neisseria meningitidis serogroup C (strain 053442)

Class: Pyrimidine metabolism

Sub-pathway: (S)-dihydroorotate from bicarbonate
Step 2 of 3: Aspartate carbamoyltransferase catalytic subunit, gene pyrB (NMCC_2044), UniProt A9M469, EC 2.1.3.2
  carbamoyl phosphate + L-aspartate = N-carbamoyl-L-aspartate + phosphate + H(+) [RHEA:20013]
  Function: Catalyzes the condensation of carbamoyl phosphate and aspartate to form carbamoyl aspartate and inorganic phosphate, the committed step in the de novo pyrimidine nucleotide biosynthesis pathway.
  Evidence for the pathway: by sequence model
Step 3 of 3: Dihydroorotase, gene pyrC (NMCC_0639), UniProt A9M2W6, EC 3.5.2.3
  (S)-dihydroorotate + H2O = N-carbamoyl-L-aspartate + H(+) [RHEA:24296]
  Cofactors: Zn(2+)
  Function: Catalyzes the reversible cyclization of carbamoyl aspartate to dihydroorotate.
  Evidence for the pathway: by sequence model

Sub-pathway: orotate from (S)-dihydroorotate (quinone route)
Step 1 of 1: Dihydroorotate dehydrogenase (quinone), gene pyrD (NMCC_1924), UniProt A9M3G1, EC 1.3.5.2
  (S)-dihydroorotate + a quinone = orotate + a quinol [RHEA:30187]
  Cofactors: FMN
  Location: Cell membrane; Peripheral membrane protein
  Function: Catalyzes the conversion of dihydroorotate to orotate with quinone as electron acceptor.
  Evidence for the pathway: by sequence model

Sub-pathway: UMP from orotate
Step 1 of 2: Orotate phosphoribosyltransferase, gene pyrE (NMCC_0347), UniProt A9M1F6, EC 2.4.2.10
  orotidine 5'-phosphate + diphosphate = orotate + 5-phospho-alpha-D-ribose 1-diphosphate [RHEA:10380]
  Cofactors: Mg(2+)
  Evidence for the pathway: by sequence model
Step 2 of 2: Orotidine 5'-phosphate decarboxylase, gene pyrF (NMCC_0785), UniProt A9M3Q3, EC 4.1.1.23
  orotidine 5'-phosphate + H(+) = UMP + CO2 [RHEA:11596]
  Evidence for the pathway: by sequence model
